Pyrroline-5-carboxylate reductase 2 (gene PYCR2, UniProt Q17QJ7, BMDBP01018)

Organism: Bos taurus
Type: enzyme
EC: 1.5.1.2
General function: Amino acid transport and metabolism
Specific function: Housekeeping enzyme that catalyzes the last step in proline biosynthesis. In some cell types, such as erythrocytes, its primary function may be the generation of NADP(+). Can utilize both NAD and NADP. Has higher affinity for NADP, but higher catalytic efficiency with NADH (By similarity). Involved in cellular response to oxidative stress (By similarity).

Reactions
L-Proline + NAD => 1-Pyrroline-5-carboxylic acid + NADH
Hydroxyproline + NAD => Pyrroline hydroxycarboxylic acid + NADH

Pathways
Amino-acid biosynthesis; Arginine and Proline Metabolism (SMP0087178); L-proline biosynthesis; L-proline from L-glutamate 5-semialdehyde: step 1/1

Associated metabolites
L-Proline; NADP; NAD; 1-Pyrroline-5-carboxylic acid